Transferred to 1.3.8.6
EC 1.3.99.7
Class: Oxidoreductases > Acting on the CH-CH group of donors > With unknown physiological acceptors

[Comment]
Transferred entry: glutaryl-CoA dehydrogenase. Now EC 1.3.8.6, glutaryl-CoA dehydrogenase

[History]
EC 1.3.99.7 created 1972, deleted 2012
